MNXR120787: acyl-lipid (n+3)-(Z)-desaturase (ferredoxin)

Reaction: 2 a reduced ferredoxin [iron-sulfur] cluster (MNXM169) + 2 H(+) (MNXM1) + O2 (MNXM735438) + 1-oleoyl-2-(3E)-hexadecenoyl-phosphatidylglycerol (MNXM9561) = 2 an oxidized ferredoxin [iron-sulfur] cluster (MNXM178) + 1-linoleoyl-2-(3E)-hexadecenoyl-phosphatidylglycerol (MNXM7979) + 2 H2O (WATER)
Mass and charge balanced.
Compounds:
- a reduced ferredoxin [iron-sulfur] cluster (MNXM169; metacycM:Reduced-ferredoxins), Fe2S2*8, charge 1, SMILES [*][*][Fe+2]1([*][*])[S-2][Fe+3]([*][*])([*][*])[S-2]1
- H(+) (MNXM1; mnx:PROTON), H, charge 1, SMILES [H+]
- O2 (MNXM735438; chebi:15379), O2, charge 0, SMILES O=O
- 1-oleoyl-2-(3E)-hexadecenoyl-phosphatidylglycerol (MNXM9561; metacycM:CPD-2184), C40H74O10P, charge -1, SMILES CCCCCCCC/C=C\CCCCCCCC(=O)OC[C@H](COP(=O)([O-])OC[C@@H](O)CO)OC(=O)C/C=C/CCCCCCCCCCCC
- an oxidized ferredoxin [iron-sulfur] cluster (MNXM178; metacycM:Oxidized-ferredoxins), Fe2S2*8, charge 2, SMILES [*][*][Fe+3]1([*][*])[S-2][Fe+3]([*][*])([*][*])[S-2]1
- 1-linoleoyl-2-(3E)-hexadecenoyl-phosphatidylglycerol (MNXM7979; metacycM:CPD-2185), C40H72O10P, charge -1, SMILES CCCCC/C=C\C/C=C\CCCCCCCC(=O)OC[C@H](COP(=O)([O-])OC[C@@H](O)CO)OC(=O)C/C=C/CCCCCCCCCCCC
- H2O (WATER; mnx:WATER), H2O, charge 0, SMILES [H]O[H]
EC numbers: 1.14.19.23 (acyl-lipid (n+3)-(Z)-desaturase (ferredoxin))

The same reaction in each source database:
- MetaCyc RXN-1726: 1-oleoyl-2-(3E)-hexadecenoyl-phosphatidylglycerol + dioxygen + 2 a reduced ferredoxin [iron-sulfur] cluster + 2 H+ => 1-linoleoyl-2-(3E)-hexadecenoyl-phosphatidylglycerol + 2 H2O + 2 an oxidized ferredoxin [iron-sulfur] cluster
